A compound

[Properties]
* Formula: C19H31N3O7S
* Exact mass: 445.1883
* Mol weight: 445.53

[Reactions]
* (2R,3R,5R)-2-(S-Pantetheinyl)-carbapenam-3-carboxylate + 2 S-Adenosyl-L-methionine + Reduced acceptor <=> this compound + S-Adenosyl-L-homocysteine + 5'-Deoxyadenosine + L-Methionine + Acceptor (R13357, EC 2.1.1.394)
* this compound + 2 S-Adenosyl-L-methionine + Reduced acceptor <=> (2R,3R,5S,6R)-6-(Ethyl)-2-(S-pantetheinyl)-carbapenam-3-carboxylate + S-Adenosyl-L-homocysteine + 5'-Deoxyadenosine + L-Methionine + Acceptor (R13358, EC 2.1.1.394)
* Methylcobalamin + (2R,3R,5S)-2-(S-Pantetheinyl)-carbapenam-3-carboxylate + S-Adenosyl-L-methionine <=> Vitamin B12 + this compound + 5'-Deoxyadenosine + L-Methionine (R13414, EC 2.1.1.394)
* Methylcobalamin + this compound + S-Adenosyl-L-methionine <=> Vitamin B12 + (2R,3R,5S,6R)-6-(Ethyl)-2-(S-pantetheinyl)-carbapenam-3-carboxylate + 5'-Deoxyadenosine + L-Methionine (R13415, EC 2.1.1.394)

[Pathways]
* Carbapenem biosynthesis (map00332)
* Biosynthesis of secondary metabolites (map01110)

Name of this compound: (2R,3R,5S,6R)-6-(Methyl)-2-(S-pantetheinyl)-carbapenam-3-carboxylate
KEGG compound C22947

[Cross-references]
* PubChem: 500141078
